SOHLH1 (Homo sapiens): relations recorded in Comparative Toxicogenomics Database

SOHLH1 is affected by Arsenic [PMID 25304211]; N(alpha)-methyl-L-tryptophan [PMID 31054353]; Resveratrol [PMID 23557933]; all-trans-retinoic acid [PMID 23724009]; benzo[a]pyrene [PMID 27901495]; methotrexate [PMID 24449571]; rotenone [PMID 29955902]; valproic acid [PMID 29154799].